A biosynthetic gene cluster
Organism: Streptomyces sp. (NCBI taxon 1931)
Biosynthetic class: PKS
Locus: MZ150741.1, positions 1-87287. Evidence linking the locus to the compound: Heterologous expression; Knock-out studies
Annotation: completeness unknown, quality questionable.

Genes, in cluster order
QZA73300.1 (363 aa, - strand): peptidase M23
QZA73301.1 (232 aa, - strand): putative endonuclease
sdlA (QZA73302.1; 224 aa, - strand): 4'-phosphopantetheinyl transferase. predicted role: biosynthetic, additional; domain order ACPS
sdlB (QZA73303.1; 409 aa, - strand): cytochrome P450. predicted role: biosynthetic, additional; domains p450
sdlC (QZA73304.1; 127 aa, + strand): DUF4180 domain-containing protein
sdlD (QZA73305.1; 7785 aa, + strand): type I polyketide synthase. predicted role: biosynthetic; domain order PKS_KS(Trans-AT-KS) - PKS_DHt - PP-binding - PKS_KS(Trans-AT-KS) - Trans-AT_docking - PKS_DH2 - PKS_KR - PKS_PP - PKS_KS(Trans-AT-KS) - Trans-AT_docking - PKS_KR - PP-binding - PKS_KS(Trans-AT-KS) - Trans-AT_docking - PKS_DH2 - PKS_KR - cMT - PKS_PP - PKS_KS(Trans-AT-KS) - Trans-AT_docking - PKS_KR - cMT - PKS_PP - PKS_KS(Trans-AT-KS) - Trans-AT_docking
sdlE (QZA73306.1; 4558 aa, + strand): type I polyketide synthase. predicted role: biosynthetic; domain order PKS_KR - PKS_PP - PKS_KS(Trans-AT-KS) - Trans-AT_docking - PKS_DH2 - PKS_PP - PKS_KS(Trans-AT-KS) - Trans-AT_docking - PKS_DH2 - PKS_KR - PKS_PP - PKS_KS(Trans-AT-KS) - Trans-AT_docking - PKS_DH2 - PKS_KR
sdlF (QZA73307.1; 2821 aa, + strand): type I polyketide synthase. predicted role: biosynthetic; domain order PKS_PP - PKS_KS(Trans-AT-KS) - Trans-AT_docking - PKS_KR - PKS_PP - PKS_KS(Trans-AT-KS) - Trans-AT_docking - ACP_beta - ACP_beta - PKS_KS(Trans-AT-KS)
sdlG (QZA73308.1; 2991 aa, + strand): type I polyketide synthase. predicted role: biosynthetic; domain order Trans-AT_docking - PKS_DH2 - PKS_KR - PP-binding - PKS_KS(Trans-AT-KS) - Trans-AT_docking - ACP_beta - PKS_KS(Trans-AT-KS) - Trans-AT_docking - PKS_KR
sdlH (QZA73309.1; 3071 aa, + strand): type I polyketide synthase. predicted role: biosynthetic; domain order cMT - PKS_PP - PKS_KS(Trans-AT-KS) - Trans-AT_docking - PKS_DH2 - PKS_KR - PKS_PP - PKS_KS(Trans-AT-KS) - Trans-AT_docking - PP-binding - Thioesterase
sdlI (QZA73310.1; 453 aa, + strand): 2-nitropropane dioxygenase. predicted role: biosynthetic, additional
sdlJ (QZA73311.1; 363 aa, + strand): malonyl CoA-acyl carrier protein transacylase. predicted role: biosynthetic; domain order PKS_AT
sdlK (QZA73312.1; 419 aa, + strand): hydroxymethylglutaryl-CoA synthase. predicted role: biosynthetic, additional
sdlL (QZA73313.1; 261 aa, + strand): enoyl-CoA hydratase/isomerase. predicted role: biosynthetic, additional; domain order ECH
sdlM (QZA73314.1; 250 aa, + strand): enoyl-CoA hydratase. predicted role: biosynthetic, additional; domain order ECH
sdlN (QZA73315.1; 81 aa, + strand): acyl carrier protein. predicted role: biosynthetic, additional; domain order PP-binding
sdlO (QZA73316.1; 415 aa, + strand): beta-ketoacyl synthase. predicted role: biosynthetic; domain order PKS_KS(Trans-AT-KS)
sdlP (QZA73317.1; 321 aa, + strand): malonyl CoA-acyl carrier protein transacylase. predicted role: biosynthetic; domain order PKS_AT
sdlQ (QZA73318.1; 287 aa, + strand): SDR family oxidoreductase. predicted role: biosynthetic, additional; domain order PKS_KR
sdlR (QZA73319.1; 1299 aa, + strand): SDR family oxidoreductase. predicted role: biosynthetic, additional; domain order PKS_KR - PKS_PP
QZA73320.1 (551 aa, + strand): multicopper oxidase family protein

References: PMID 34388000, doi:10.1021/acs.orglett.1c02589

This cluster makes dumulmycin (MIBiG BGC0002385).

Compounds
dumulmycin: C33H48O8, 572.3349 Da; class Macrocyclic polyketide; SMILES CCCC(=O)CC[C@H](C)[C@H]1OC(=O)C/C=C(\C)[C@H](O)/C=C(C)/C=C/[C@H]2C(C)=C(O)C(=O)[C@@H]2/C=C\[C@H](O)C[C@H](O)[C@H]1C; structure evidence: NMR [doi:10.1021/acs.orglett.1c02589]; database ids npatlas:NPA032535